Type: protein
Organism: Homo sapiens

Curated causal relations that act on it:
1. MYC (Myc proto-oncogene protein) increases the expression of [this protein] by transcriptional regulation.
  Evidence (PMID 18628958; Homo sapiens, P493-6 cell): Myc regulates the de novo purine and pyrimidine synthetic genes in multiple biological systems. Intriguingly, MYC was found to directly activate the expression of SHMT1, and [this protein], which are enzymes involved in single carbon metabolism and are essential for dNTP synthesis
2. SIRT5 (NAD-dependent protein deacylase sirtuin-5, mitochondrial) down-regulates the activity of [this protein] by post translational modification at Lys280 (IVTTTTHkTLRGARS).
  Evidence (PMID 34929314; desuccinylation): Mitochondrial serine hydroxymethyl transferase ([this protein]) is a rate-limiting enzyme that catalyzes the catabolism of serine and drives the proliferation of osteosarcoma cells and colon cancer cells. SIRT5 directly mediates the desuccinylation of Lysine 280 on [this protein]. Therefore, SIRT5 is a candidate target to inhibit serine catabolism
3. TRIM21 (E3 ubiquitin-protein ligase TRIM21) down-regulates the quantity of [this protein] by ubiquitination.
  Evidence (PMID 30367038; Homo sapiens): The expression of TRIM21, but not the expression of the ligase-dead (LD) mutant TRIM21 (C16A, C31A and H33W) 36, increased [this protein] ubiquitylation, which suggests that TRIM21 is the E3 ligase for [this protein] and that the E3 ligase activity of TRIM21 is required for [this protein] ubiquitylation. We found that the overexpression of TRIM21 increased the degradation of [this protein] in high glucose conditions by binding more K63-ubiquitin.

Regulated entity: SHMT2
Identifier: P34897
Protein name: Serine hydroxymethyltransferase, mitochondrial